Organism: Streptomyces anulatus (Streptomyces chrysomallus)

Member: 5,10-dihydrophenazine-1-carboxylate 9-dimethylallyltransferase, gene ppzP, UniProt C4PWA1, EC 2.5.1.121
  5,10-dihydrophenazine 1-carboxylate + dimethylallyl diphosphate = 5,10-dihydro-9-dimethylallylphenazine 1-carboxylate + diphosphate [RHEA:41580] PMID:19339241
  Regulation: Does not require magnesium or any other divalent metal ions for activity.
  Evidence for the pathway: experimental (PMID:19339241)

Pathway: phenazine biosynthesis (antibiotic biosynthesis) in Streptomyces anulatus (Streptomyces chrysomallus).
